Organism: Homo sapiens

Regulation collected from pathway and interaction resources:
BRAP (BRCA1-associated protein) activates [this gene product] [Lit-BM-17, SIGNOR; PMID 19152073]
CDK1 (Cyclin-dependent kinase 1) activates [this gene product] [PhosphoSite, REACH, SIGNOR, Sparser; PMID 30089874]
DAPK3 (Death-associated protein kinase 3) acts on [this gene product] [PhosphoSite; PMID 33090408]
AR (Androgen receptor) regulates transcription of [this gene product] [HTRIdb; PMID 20610535]
FOXP3 (Forkhead box protein P3) regulates transcription of [this gene product] [HTRIdb; PMID 20554955]
GLI1 (Transcription activator GLI1) induces transcription of [this gene product] [TFactS; PMID 19095649]
hsa-miR-424-5p targets the mRNA of [this gene product] [miRTarBase; PMID 19956200]
hsa-miR-503 targets the mRNA of [this gene product] [miRTarBase; PMID 19956200]
Phosphorylation at Ser411 by CDK1 [PhosphoSite, REACH, Sparser; PMID 30089874]
Phosphorylation at Ser453 by CDK1 [PhosphoSite, REACH, Sparser; PMID 30089874]
Phosphorylation at Ser484 by DAPK3 [PhosphoSite]
Phosphorylation at Ser549 by CDK1 [PhosphoSite, REACH, SIGNOR, Sparser; PMID 30089874]

Intercellular roles and location: intracellular

Target: CDC14A
Identifier: Q9UNH5
Protein name: Dual specificity protein phosphatase CDC14A